Pathway: codeine degradation
Organism: Pseudomonas putida (Arthrobacter siderocapsulatus)

Class: Alkaloid degradation

Member: Morphine 6-dehydrogenase, gene morA, UniProt Q02198, EC 1.1.1.218
  morphine + NAD(+) = morphinone + NADH + H(+) [RHEA:14317]
  morphine + NADP(+) = morphinone + NADPH + H(+) [RHEA:14321]
  Function: Oxidizes only the C-6 hydroxy group of morphine and codeine.
